2,5-diamino-6-(5-phospho-D-ribitylamino)pyrimidin-4(3H)-one 2-aminohydrolase
KEGG reaction R09377

Equation
2,5-Diamino-6-(5-phospho-D-ribitylamino)pyrimidin-4(3H)-one + H2O <=> 5-Amino-6-(5'-phospho-D-ribitylamino)uracil + Ammonia

Compounds
H2O (C00001, H2O)
Ammonia (C00014, NH3)
5-Amino-6-(5'-phospho-D-ribitylamino)uracil (C04454, C9H17N4O9P)
2,5-Diamino-6-(5-phospho-D-ribitylamino)pyrimidin-4(3H)-one (C18910, C9H18N5O8P)

Substrate-product pairs
5-Amino-6-(5'-phospho-D-ribitylamino)uracil / 2,5-Diamino-6-(5-phospho-D-ribitylamino)pyrimidin-4(3H)-one (RC00204)

Pathways
Riboflavin metabolism (map00740)
Metabolic pathways (map01100)
Biosynthesis of cofactors (map01240)

Modules
Riboflavin biosynthesis, fungi, GTP => riboflavin/FMN/FAD (M00911)

Orthologs
tRNA pseudouridine32 synthase / 2,5-diamino-6-(5-phospho-D-ribitylamino)-pyrimidin-4(3H)-one deaminase (RIB2, PUS8, K14655): budding yeast RIB2

Comment
deaminase
